MIR122 (microRNA 122)
Signalling relations curated in SPIKE. Organism: Homo sapiens.

Upstream: TENT2 activates (+) MIR122 [Katoh 2009, PMID 19240131]
Upstream: CEBPA activates (+) MIR122 by transcription regulation [Zeng 2010, PMID 21038412]
Downstream: MIR122 inhibits (-) UBAP2. Luciferase activity assay [Tsai 2009, PMID 19296470]
Downstream: MIR122 inhibits (-) BACH2. Luciferase activity assay [Tsai 2009, PMID 19296470]
Downstream: MIR122 inhibits (-) FUNDC2. Luciferase activity assay [Tsai 2009, PMID 19296470]
Downstream: MIR122 inhibits (-) AACS. Luciferase activity assay [Tsai 2009, PMID 19296470]
Downstream: MIR122 inhibits (-) RAB11FIP1. Luciferase activity assay [Tsai 2009, PMID 19296470]
Downstream: MIR122 inhibits (-) EGLN3. Luciferase activity assay [Tsai 2009, PMID 19296470]
Downstream: MIR122 inhibits (-) NFATC2IP. Luciferase activity assay [Tsai 2009, PMID 19296470]
Downstream: MIR122 inhibits (-) FOXP1. Luciferase activity assay [Tsai 2009, PMID 19296470]
Downstream: MIR122 inhibits (-) TRIB1. Luciferase activity assay [Tsai 2009, PMID 19296470]
Downstream: MIR122 inhibits (-) TTYH3. Luciferase activity assay [Tsai 2009, PMID 19296470]
Downstream: MIR122 inhibits (-) FAM117B. Luciferase activity assay [Tsai 2009, PMID 19296470]
Downstream: MIR122 inhibits (-) G6PC3. Luciferase activity assay [Tsai 2009, PMID 19296470]
Downstream: MIR122 inhibits (-) GALNT10. Luciferase activity assay [Tsai 2009, PMID 19296470]
Downstream: MIR122 inhibits (-) AKT3. Luciferase activity assay [Tsai 2009, PMID 19296470]
Downstream: MIR122 inhibits (-) FOXJ3. Luciferase activity assay [Tsai 2009, PMID 19296470]
Downstream: MIR122 inhibits (-) RAB6B. Luciferase activity assay [Tsai 2009, PMID 19296470]
Downstream: MIR122 inhibits (-) XPO6. Luciferase activity assay [Tsai 2009, PMID 19296470]
Downstream: MIR122 inhibits (-) ATP11A. Luciferase activity assay [Tsai 2009, PMID 19296470]
Downstream: MIR122 inhibits (-) DSTYK. Luciferase activity assay [Tsai 2009, PMID 19296470]
Downstream: MIR122 inhibits (-) CLDN18. Luciferase activity assay [Tsai 2009, PMID 19296470]
Downstream: MIR122 inhibits (-) AP3M2. Luciferase activity assay [Tsai 2009, PMID 19296470]
Downstream: MIR122 inhibits (-) SLC7A11. Luciferase activity assay [Tsai 2009, PMID 19296470]
Downstream: MIR122 inhibits (-) CS. Luciferase activity assay [Tsai 2009, PMID 19296470]
Downstream: MIR122 inhibits (-) DUSP2. Luciferase activity assay [Tsai 2009, PMID 19296470]
Downstream: MIR122 inhibits (-) OSMR. Luciferase activity assay [Tsai 2009, PMID 19296470]
Downstream: MIR122 inhibits (-) TPD52L2. Luciferase activity assay [Tsai 2009, PMID 19296470]
Downstream: MIR122 inhibits (-) ADAM17. Luciferase activity assay [Tsai 2009, PMID 19296470]
Downstream: MIR122 inhibits (-) MEP1A. Luciferase activity assay [Tsai 2009, PMID 19296470]
Downstream: MIR122 inhibits (-) NFATC1. Luciferase activity assay [Tsai 2009, PMID 19296470]
Downstream: MIR122 inhibits (-) TBX19. Luciferase activity assay [Tsai 2009, PMID 19296470]
Downstream: MIR122 inhibits (-) NUMBL. Luciferase activity assay [Tsai 2009, PMID 19296470]
Downstream: MIR122 inhibits (-) ENTPD4. Luciferase activity assay [Tsai 2009, PMID 19296470]
Downstream: MIR122 inhibits (-) MAPK11. Luciferase activity assay [Tsai 2009, PMID 19296470]
Downstream: MIR122 inhibits (-) PALM. Luciferase activity assay [Tsai 2009, PMID 19296470]
Downstream: MIR122 inhibits (-) RABIF. Luciferase activity assay [Tsai 2009, PMID 19296470]
Downstream: MIR122 inhibits (-) SLC7A1. Luciferase activity assay [Tsai 2009, PMID 19296470]
Downstream: MIR122 inhibits (-) MECP2. Luciferase activity assay [Tsai 2009, PMID 19296470]
Downstream: MIR122 inhibits (-) BCL2L2. Luciferase activity assay [Lin 2008, PMID 18692484]
Downstream: MIR122 inhibits (-) ATP1A2. Luciferase activity assay [Tsai 2009, PMID 19296470]
Downstream: MIR122 inhibits (-) NCAM1. Luciferase activity assay [Tsai 2009, PMID 19296470]
Downstream: MIR122 inhibits (-) ANXA11. Luciferase activity assay [Tsai 2009, PMID 19296470]
Downstream: MIR122 inhibits (-) ANK2. Luciferase activity assay [Tsai 2009, PMID 19296470]
Downstream: MIR122 inhibits (-) ALDOA. Luciferase activity assay [Tsai 2009, PMID 19296470]
Downstream: MIR122 inhibits (-) CCNG1 [Wan 2011, PMID 21741842] [Fornari 2009, PMID 19584283] [Gramantieri 2007, PMID 17616664]